Text mining of the figure suggests these Homo sapiens genes: SIRPA, CD47, CD4

Caption: The therapeutic targeting of CD47-SIRPα pathway can cause the elimination of breast cancer cells through the following four pathways. First, the inhibition of CD47-SIRPα could enhance tumor cell phagocytosis by macrophage. Second, anti-CD47 antibody enables the phagocytic uptake of tumor cells by dendritic cells and subsequent antigen presentation to CD4 + and CD8 + T cells, thereby stimulating anti-tumor adaptive immune response. Third, anti-CD47 antibody eliminates tumor cells via traditional Fc-dependent mechanisms, including ADCC and ADCP. Fourth, anti-CD47 antibody stimulates tumor cell apoptosis through a caspase-independent mechanism.
Paper: Targeting CD47 as a Novel Immunotherapy for Breast Cancer. Can Chen, et al. Front Oncol. 2022;12:924740. PMC9289165, F2
Pathway figure: Targeting CD47 as a Novel Immunotherapy for Breast Cancer
